A glycan

Properties
Mass: 2445.3
Composition: (Gal)3 (GlcNAc)5 (LFuc)3 (Man)3

Name of this glycan: (Gal)3 (GlcNAc)5 (LFuc)3 (Man)3
KEGG glycan G03951

Cross-references
CCSD
GlyTouCan: G43660IT
JCGGDB: JCGG-STR010583
